Organism: Streptococcus pyogenes serotype M49 (strain NZ131)

Sub-pathway: D-glyceraldehyde 3-phosphate and glycerone phosphate from D-glucose
Step 2 of 4: Glucose-6-phosphate isomerase, gene pgi (Spy49_0188), UniProt B5XJM0, EC 5.3.1.9
  alpha-D-glucose 6-phosphate = beta-D-fructose 6-phosphate [RHEA:11816]
  Location: Cytoplasm
  Evidence for the pathway: by sequence model
Step 3 of 4: ATP-dependent 6-phosphofructokinase, gene pfkA (Spy49_1018c), UniProt B5XLV6, EC 2.7.1.11
  beta-D-fructose 6-phosphate + ATP = beta-D-fructose 1,6-bisphosphate + ADP + H(+) [RHEA:16109]
  Cofactors: Mg(2+)
  Regulation: Allosterically activated by ADP and other diphosphonucleosides, and allosterically inhibited by phosphoenolpyruvate.
  Location: Cytoplasm
  Evidence for the pathway: by sequence model

Sub-pathway: D-glyceraldehyde 3-phosphate from glycerone phosphate
Step 1 of 1: Triosephosphate isomerase, gene tpiA (Spy49_0516), UniProt B5XKI2, EC 5.3.1.1
  D-glyceraldehyde 3-phosphate = dihydroxyacetone phosphate [RHEA:18585]
  Location: Cytoplasm
  Evidence for the pathway: by sequence model

Sub-pathway: pyruvate from D-glyceraldehyde 3-phosphate
Step 2 of 5: Phosphoglycerate kinase, gene pgk (Spy49_1553c), UniProt B5XIF1, EC 2.7.2.3
  (2R)-3-phosphoglycerate + ATP = (2R)-3-phospho-glyceroyl phosphate + ADP [RHEA:14801]
  Location: Cytoplasm
  Evidence for the pathway: by sequence model
Step 3 of 5: 2,3-bisphosphoglycerate-dependent phosphoglycerate mutase, gene gpmA (Spy49_1143c), UniProt B5XM69, EC 5.4.2.11
  (2R)-2-phosphoglycerate = (2R)-3-phosphoglycerate [RHEA:15901]
  Evidence for the pathway: by sequence model
Step 4 of 5: Enolase, gene eno (Spy49_0563), UniProt B5XKM7, EC 4.2.1.11
  (2R)-2-phosphoglycerate = phosphoenolpyruvate + H2O [RHEA:10164]
  Cofactors: Mg(2+)
  Location: Cytoplasm. Secreted. Cell surface. Secreted, cell wall
  Evidence for the pathway: by sequence model

Pathway: glycolysis (carbohydrate degradation) in Streptococcus pyogenes serotype M49 (strain NZ131).
